Double-strand break repair in mammalian cells
Inhibiting homologous recombination for cancer therapy. Sophia B Chernikova, et al. Cancer Biol Ther. 2012 Jan 15;13(2):61-68. PMC3336066, F2

Double-strand break repair in mammalian cells. NHEJ, HR, MMEJ and SSA pathways compete for the repair of DSBs. Proteins involved in various stages of DSB repair are shown in teal. References for proteins involved at different stages can be found in references and –. NHEJ is involved throughout the cell cycle, and HR is involved after replication, when the sister chromatid is available. A simple DSB occurring within euchromatin will be most likely repaired by NHEJ, while more complex DSBs or those in heterochromatin will initiate the full DNA damage response involving MRE11/RAD50/NBS1 (MRN) complex and ATM protein. MRN at the DSB recruits ATM, which phosphorylates BRE1A/B complex leading to relaxation of chromatin, facilitating repair by either NHEJ or HR. MRN recruits CtIP to initiate resection. Extensive resection is performed upon recruitment of EXO1 or DNA2 and the resulting single-stranded DNA (ssDNA) 3′-overhang is rapidly coated by RPA. The ssDNA-RPA recruits ATRIP leading to activation of ATR. The RPA then is displaced by Rad51 to form a nucleoprotein filament and initiate synapsis, a search for homologous template and DNA strand invasion, leading to formation of a D-loop intermediate. Synapsis is central to all HR reactions, and subsequent resolution of the D-loop is accomplished by at least three different pathways: double-strand break repair (DSBR), synthesis-dependent strand annealing (SDSA), and break-induced replication (BIR). An alternative pathway, microhomology-mediated end joining (MMEJ), which is active throughout the cell cycle, anneals short homologous sequences revealed by limited resection. Single-strand annealing (SSA) mediates repair when perfect repeats are revealed during end resection.

Possible Homo sapiens genes, matched automatically to the figure's text: ATM, DNA2, BLM, EXO1, ATR, ATRIP, RAD52, RAD51, BRCA1, XRCC4, NIN
